One lipid class (a kind of Glycerolipids), from SwissLipids.
SMILES: C1(O)C(C*)OC(C(C1O)O)OCC(CO*)O*

This is glycosylmonoradylglycerol.